PSB603
Homo sapiens, Comparative Toxicogenomics Database, MeSH C000592275

Interactions in context:
- PSB603 inhibits the reaction [Adenosine results in increased expression of BMP4 mRNA] (PMID 34070360)
- PSB603 inhibits the reaction [cordycepin results in increased expression of BMP4 mRNA] (PMID 34070360)
- PSB603 inhibits the reaction [Adenosine results in increased expression of CREB1 mRNA] (PMID 34070360)
- PSB603 inhibits the reaction [cordycepin results in increased expression of CREB1 mRNA] (PMID 34070360)
